Pathway: Platinum drug resistance
KEGG reference pathway map01524
Class: Human Diseases > Drug resistance: antineoplastic

Platinum-based drugs cisplatin, carboplatin and oxaliplatin are widely used in the therapy of solid malignancies, including testicular, ovarian, head and neck, colorectal, bladder and lung cancers. The mechanism of action of Platinum-based drugs involves covalent binding to purine DNA bases, which primarily leads to cellular apoptosis. Their clinical success is, however, limited due to severe side effects and intrinsic or acquired resistance to the treatment. Platinum resistance could arise from decreased drug influx, increased drug efflux, intracellular detoxification by glutathione, etc., decreased binding (e.g., due to high intracellular pH), increased DNA repair, decreased mismatch repair, defective apoptosis, and altered oncogene expression.

Interactions and regulation
* Key: -> activation, -| inhibition, => induced expression, =| repressed expression, --- binding, -+- dissociation, ..> indirect effect, -/- lost interaction, ... state change.
* CDKN2A -| MDM2
* MDM2 -| TP53
* TP53 => TNFRSF6; BAX; BAK; PMAIP1; BBC3 (missing interaction)
* TNFSF6 -> TNFRSF6
* TNFRSF6 -> FADD
* FADD -> CASP8
* CASP8 -> CASP3; BID
* CASP8 -> ATM; TP53 (phosphorylation)
* ATM -> TP53 (phosphorylation)
* ERBB2 -> PIK3CA_B_D/PIK3R1_2_3
* ERBB2 -> ERK (indirect effect)
* PIK3CA_B_D/PIK3R1_2_3 -> PDPK1
* PDPK1 -> AKT
* AKT -> CDKN1A (phosphorylation)
* AKT -| BAD; CASP9 (phosphorylation)
* AKT -> BIRC2_3/XIAP/BIRC5 (indirect effect)
* BIRC2_3/XIAP/BIRC5 -| CASP3; CASP9
* CASP9 -> CASP3
* CDKN1A -| CASP3; MAP3K5
* BAD -| BCL2L1; BCL2
* BCL2 -| BAX; BAK
* BCL2L1 -| BAX; BAK
* ERK -| BAD (phosphorylation)
* CYC --- APAF1
* the complex of APAF1 + CYC -> CASP9
* PMAIP1 -| BCL2L1; BCL2
* BBC3 -| BCL2L1; BCL2

Orthologs on the map
* glutathione S-transferase (GST, gst, K00799) [EC 2.5.1.18]
* phosphatidylinositol-4,5-bisphosphate 3-kinase catalytic subunit alpha/beta/delta (PIK3CA_B_D, K00922) [EC 2.7.1.153]
* apoptotic protease-activating factor (APAF1, K02084)
* Bcl-2-antagonist of cell death (BAD, K02158)
* apoptosis regulator BAX (BAX, K02159)
* apoptosis regulator Bcl-2 (BCL2, K02161)
* caspase 3 (CASP3, K02187) [EC 3.4.22.56]
* DNA polymerase zeta (REV3L, POLZ, K02350) [EC 2.7.7.7]
* FAS-associated death domain protein (FADD, K02373)
* phosphoinositide-3-kinase regulatory subunit alpha/beta/delta (PIK3R1_2_3, K02649)
* DNA topoisomerase II (TOP2, K03164) [EC 5.6.2.2]
* DNA polymerase eta (POLH, K03509) [EC 2.7.7.7]
* mitogen-activated protein kinase 1/3 (ERK, MAPK1_3, K04371) [EC 2.7.11.24]
* tumor necrosis factor ligand superfamily member 6 (TNFSF6, FASL, K04389)
* tumor necrosis factor receptor superfamily member 6 (TNFRSF6, FAS, K04390)
* caspase 8 (CASP8, K04398) [EC 3.4.22.61]
* caspase 9 (CASP9, K04399) [EC 3.4.22.62]
* mitogen-activated protein kinase kinase kinase 5 (MAP3K5, ASK1, K04426) [EC 2.7.11.25]
* tumor protein p53 (TP53, P53, K04451)
* RAC serine/threonine-protein kinase (AKT, K04456) [EC 2.7.11.1]
* Bcl-2-like 1 (apoptosis regulator Bcl-X) (BCL2L1, bcl-xL, K04570)
* E3 ubiquitin-protein ligase XIAP (XIAP, BIRC4, K04725) [EC 2.3.2.27]
* BH3 interacting domain death agonist (BID, K04726)
* serine-protein kinase ATM (ATM, TEL1, K04728) [EC 2.7.11.1]
* receptor tyrosine-protein kinase erbB-2 (ERBB2, HER2, K05083) [EC 2.7.10.1]
* ATP-binding cassette, subfamily C (CFTR/MRP), member 2 (ABCC2, K05666)
* 3-phosphoinositide dependent protein kinase-1 (PDPK1, K06276) [EC 2.7.11.1]
* cyclin-dependent kinase inhibitor 2A (CDKN2A, P16, K06621)
* cyclin-dependent kinase inhibitor 1A (CDKN1A, P21, K06625)
* E3 ubiquitin-protein ligase Mdm2 (MDM2, K06643) [EC 2.3.2.27]
* baculoviral IAP repeat-containing protein 5 (BIRC5, K08731)
* DNA mismatch repair protein MLH1 (MLH1, K08734)
* DNA mismatch repair protein MSH2 (MSH2, K08735)
* DNA mismatch repair protein MSH3 (MSH3, K08736)
* DNA mismatch repair protein MSH6 (MSH6, K08737)
* cytochrome c (CYC, K08738)
* phorbol-12-myristate-13-acetate-induced protein 1 (PMAIP1, NOXA, K10131)
* Bcl-2-binding component 3 (BBC3, PUMA, K10132)
* breast cancer type 1 susceptibility protein (BRCA1, K10605) [EC 2.3.2.27]
* DNA-repair protein complementing XP-A cells (XPA, K10847)
* DNA excision repair protein ERCC-1 (ERCC1, K10849)
* Bcl-2 homologous antagonist/killer (BAK, BAK1, K14021)
* solute carrier family 31 (copper transporter), member 1 (SLC31A1, CTR1, K14686)
* baculoviral IAP repeat-containing protein 2/3 (BIRC2_3, K16060)
* P-type Cu+ transporter (copA, ctpA, K17686) [EC 7.2.2.8]
* glutathione S-transferase P (GSTP, K23790) [EC 2.5.1.18]

Related pathways
* Nucleotide excision repair (map03420)
* Mismatch repair (map03430)
* ErbB signaling pathway (map04012)
* Cell cycle (map04110)
* p53 signaling pathway (map04115)
* Apoptosis (map04210)

References
* Siddik ZH. Cisplatin: mode of cytotoxic action and molecular basis of resistance. Oncogene 22:7265-79 (2003) doi:10.1038/sj.onc.1206933
* Martinez-Balibrea E et al. Tumor-Related Molecular Mechanisms of Oxaliplatin Resistance. Mol Cancer Ther 14:1767-76 (2015) doi:10.1158/1535-7163.MCT-14-0636
* Kelland L. The resurgence of platinum-based cancer chemotherapy. Nat Rev Cancer 7:573-84 (2007) doi:10.1038/nrc2167
* Dilruba S and Kalayda GV. Platinum-based drugs: past, present and future. Cancer Chemother Pharmacol 77:1103-24 (2016) doi:10.1007/s00280-016-2976-z
* Lu HP and Chao CC. Cancer cells acquire resistance to anticancer drugs: an update. Biomed J 35:464-72 (2012) doi:10.4103/2319-4170.104411
* Koster R et al. Unravelling mechanisms of cisplatin sensitivity and resistance in testicular cancer. Expert Rev Mol Med 15:e12 (2013) doi:10.1017/erm.2013.13
* Galluzzi L et al. Molecular mechanisms of cisplatin resistance. Oncogene 31:1869-83 (2012) doi:10.1038/onc.2011.384
* Stewart DJ. Mechanisms of resistance to cisplatin and carboplatin. Crit Rev Oncol Hematol 63:12-31 (2007) doi:10.1016/j.critrevonc.2007.02.001
* Koberle B et al. Cisplatin resistance: preclinical findings and clinical implications. Biochim Biophys Acta 1806:172-82 (2010) doi:10.1016/j.bbcan.2010.07.004
* Jacobsen C and Honecker F. Cisplatin resistance in germ cell tumours: models and mechanisms. Andrology 3:111-21 (2015) doi:10.1111/andr.299
* Fraser M et al. Chemoresistance in human ovarian cancer: the role of apoptotic regulators. Reprod Biol Endocrinol 1:66 (2003) doi:10.1186/1477-7827-1-66
* Sousa GF et al. Carboplatin: molecular mechanisms of action associated with chemoresistance. Braz J Pharm Sci 50:693-701 (2014) doi:10.1590/S1984-82502014000400004
* Galluzzi L et al. Systems biology of cisplatin resistance: past, present and future. Cell Death Dis 5:e1257 (2014) doi:10.1038/cddis.2013.428
* Dasari S and Tchounwou PB. Cisplatin in cancer therapy: molecular mechanisms of action. Eur J Pharmacol 740:364-78 (2014) doi:10.1016/j.ejphar.2014.07.025
* Basu A and Krishnamurthy S. Cellular responses to Cisplatin-induced DNA damage. J Nucleic Acids 2010:201367 (2010) doi:10.4061/2010/201367
* Chaudhry P and Asselin E. Resistance to chemotherapy and hormone therapy in endometrial cancer. Endocr Relat Cancer 16:363-80 (2009) doi:10.1677/ERC-08-0266
* Li X et al. beta-elemene sensitizes hepatocellular carcinoma cells to oxaliplatin by preventing oxaliplatin-induced degradation of copper transporter 1. Sci Rep 6:21010 (2016) doi:10.1038/srep21010
* Safaei R and Howell SB. Copper transporters regulate the cellular pharmacology and sensitivity to Pt drugs. Crit Rev Oncol Hematol 53:13-23 (2005) doi:10.1016/j.critrevonc.2004.09.007
* PubMed ids linked to this entry: 14576837, 14609433, 15607932, 17336087, 17625587, 19190080, 20647037, 20811617, 21892204, 23442359, 24074238, 24874729, 25058905, 25546083, 26184483, 26867799, 26886018
